Reaction: H2O + 2-Fluoro-alpha-L-idopyranosyluronic acid fluoride <-> p-Nitrophenol + 4,6-O-Benzylidene-4-nitrophenyl-alpha-D-maltoheptaoside (SABIO-RK)